FUBP3: innate immunity interactions
Curated in InnateDB. Organism: Homo sapiens.

- APP interacts with FUBP3 (physical association). protein array, PMID 21832049
- ISG15 interacts with FUBP3 (physical association). affinity chromatography technology, PMID 16009940; unspecified method, epithelial cell, cervical cancer cell line, PMID 16009940
- RNF2 interacts with FUBP3 (physical association). anti bait coimmunoprecipitation, epithelial cell, prostate gland, PMID 24457600; affinity chromatography technology, PMID 24457600
- SUZ12 interacts with FUBP3 (physical association). anti bait coimmunoprecipitation, epithelial cell, prostate gland, PMID 24457600; affinity chromatography technology, PMID 24457600